Fentanyl
Homo sapiens, Comparative Toxicogenomics Database, MeSH D005283

Fentanyl results in increased phosphorylation of protein:
- MAPK1, MAPK3 (PMID 23965172)
- OPRM1 (PMID 23300227)

Fentanyl affects the localization of protein:
- ARRB2 (PMID 27030709)

Fentanyl results in decreased expression of mRNA:
- IL2 (PMID 23965172)

Fentanyl results in increased expression of mRNA:
- IL4 (PMID 23965172)

Fentanyl results in decreased activity of protein:
- KCNH2 (PMID 28551711)

Fentanyl results in increased expression of protein:
- NFKBIA (PMID 22258905)

Fentanyl results in increased activity of protein:
- PLD2 (PMID 23965172)

Fentanyl results in decreased expression of protein alternative form:
- POMC (PMID 20084599)

Interactions in context:
- ABCB1 protein results in increased transport of Fentanyl (PMID 29669042)
- tariquidar inhibits the reaction [ABCB1 protein results in increased transport of Fentanyl] (PMID 29669042)
- CYP3A4 protein results in increased metabolism of Fentanyl (PMID 11811955)
- [Fentanyl co-treated with Morphine] results in decreased expression of POMC protein alternative form (PMID 20084599)
- [Fentanyl co-treated with Isoflurane] results in decreased expression of REN protein (PMID 3284271)

Effects on cell and tissue processes:
- Fentanyl results in increased histamine secretion mediated by immunoglobulin, in Plasma (PMID 1377455)
- Fentanyl results in increased membrane lipid catabolic process, in Heart Atria, Myocardium (PMID 12378660)
- Fentanyl results in increased natural killer cell mediated cytotoxicity directed against tumor cell target, in Killer Cells, Natural, Cell Line (PMID 27940100)
- Fentanyl results in increased receptor internalization, in HEK293 Cells (PMID 23300227)
- Fentanyl affects regulation of blood pressure, in Cardiovascular System (PMID 16037146)
- Fentanyl inhibits the reaction [Desflurane results in increased regulation of blood pressure], in Cardiovascular System (PMID 7992902)
- Fentanyl inhibits the reaction [Isoflurane results in increased regulation of blood pressure], in Cardiovascular System (PMID 7743570)
- Fentanyl promotes the reaction [Isoflurane results in decreased regulation of blood pressure], in Cardiovascular System (PMID 3284271)
- [Fentanyl co-treated with Isoflurane] results in decreased regulation of heart rate, in Heart (PMID 3284271)
- Fentanyl inhibits the reaction [Desflurane results in increased regulation of heart rate], in Cardiovascular System (PMID 7992902)
- Fentanyl inhibits the reaction [Isoflurane results in increased regulation of heart rate], in Heart (PMID 7743570)
- [Propofol co-treated with Fentanyl] results in decreased regulation of heart rate, in Heart (PMID 11758331)
